MNL1 (SGD:S000001247)
GO-CAM causal activity model. Organism: Saccharomyces cerevisiae S288C.

Annotated activities:
- MNL1 has carbohydrate binding [PMID 11375935]
- MNL1 has mannosyl-oligosaccharide 1,2-alpha-mannosidase activity [PMID 21700223]
- MNL1 acts in ubiquitin-dependent glycoprotein ERAD pathway [PMID 11254655]
- MNL1 acts in protein alpha-1,2-demannosylation [PMID 21700223]
- MNL1 acts in mannose trimming involved in glycoprotein ERAD pathway [PMID 27053108]
- MNL1 acts in endoplasmic reticulum mannose trimming [PMID 27053108]
Other statements:
- MNL1 (located in endoplasmic reticulum lumen) [PMID 19279007]
- MNL1 (located in endoplasmic reticulum) [PMID 26928762]